MNXR149698: 2-chloro-2,5-dihydro-5-oxofuran-2-acetate lyase (decyclizing)

Reaction: H(+) (MNXM1) + (2E,4Z)-2-chloromuconate (MNXM735967) = cis-4-carboxymethylenebut-2-en-4-olide (MNXM732407) + chloride (MNXM735978)
Mass and charge balanced.
EC numbers: 5.5.1.7 (chloromuconate cycloisomerase)

The same reaction in each source database:
- ModelSEED rxn07169 (2-chloro-2,5-dihydro-5-oxofuran-2-acetate lyase (decyclizing); R06840): 2-Chloro-cis,cis-muconate = Cl- + trans-4-Carboxymethylenebut-2-en-4-olide
